# C8x-C8y:*-C1a:C8y+N4x-C8y+N4x
KEGG reaction class RC02140 (atom-type changes at the reaction centre, the different atoms and the matched atoms)

[Substrate-product pairs]
  L-Tryptophan / L-2-Methyltryptophan

[Reactions]
  S-Adenosyl-L-methionine + L-Tryptophan <=> S-Adenosyl-L-homocysteine + L-2-Methyltryptophan (R08547)
  Methylcobalamin + L-Tryptophan <=> Cob(I)alamin + L-2-Methyltryptophan (R13409)

[Orthologs]
  tryptophan 2-C-methyltransferase [EC:2.1.1.106] (K21551)
